Organism: Homo sapiens
Source: CollecTRI2
Regulator class: transcription cofactor
Content: signed links from curated resources and from text mining of abstracts (ExTRI2); counts in brackets are statements of an increase or a decrease

Activated targets (34):
- CCND1 (cyclin D1): ExTRI2; PMID 23541576
- HOXA10 (homeobox A10): ExTRI2; PMID 17589499, 24951466
- MECOM (MDS1 and EVI1 complex locus): ExTRI2 (2 up, 0 down); PMID 19241117, 26418229
- HOXA9 (homeobox A9): ExTRI2 (6 up, 0 down); PMID 17589499, 12082612, 31443434, 31120998, 18388181, 24951466, 30944097, 27258906
- LCK (LCK proto-oncogene, Src family tyrosine kinase): ExTRI2; PMID 30568173
- BCL2A1 (BCL2 related protein A1): ExTRI2; PMID 30568173
- PIM1 (Pim-1 proto-oncogene, serine/threonine kinase): ExTRI2; PMID 17442773
- PSEN1 (presenilin 1): ExTRI2; PMID 31396490
- FGR (FGR proto-oncogene, Src family tyrosine kinase): ExTRI2; PMID 30568173
- HOXA7 (homeobox A7): ExTRI2 (3 up, 0 down); PMID 17589499, 12082612, 24951466
- FOSL1 (FOS like 1, AP-1 transcription factor subunit): ExTRI2; PMID 23541576
- PBX1 (PBX homeobox 1): ExTRI2; PMID 19430464
- NRG1 (neuregulin 1): ExTRI2; PMID 31396490
- UHRF1 (ubiquitin like with PHD and ring finger domains 1): ExTRI2; PMID 37353594
- MIR126 (microRNA 126): ExTRI2; PMID 34709739
- DNAH8 (dynein axonemal heavy chain 8): ExTRI2; PMID 28221134
- CDKN1A (cyclin dependent kinase inhibitor 1A): ExTRI2; PMID 23102701
- PER2 (period circadian regulator 2): ExTRI2; PMID 30683868
- DNMT1 (DNA methyltransferase 1): ExTRI2; PMID 37353594
- REN (renin): ExTRI2; PMID 20339440, 20807797
- HDAC1 (histone deacetylase 1): ExTRI2; PMID 21467841
- MEIS1 (Meis homeobox 1): ExTRI2 (7 up, 0 down); PMID 37520776, 17442773, 26418229, 12082612, 17589499, 32620764, 19430464
- MSI2 (musashi RNA binding protein 2): ExTRI2 (2 up, 0 down); PMID 24971156, 20639863
- LYL1 (LYL1 basic helix-loop-helix family member): ExTRI2; PMID 30700838
- EZH2 (enhancer of zeste 2 polycomb repressive complex 2 subunit): ExTRI2; PMID 37353594
- GATA3 (GATA binding protein 3): ExTRI2; PMID 19430464
- CRY1 (cryptochrome circadian regulator 1): ExTRI2; PMID 30683868
- EYA1 (EYA transcriptional coactivator and phosphatase 1): ExTRI2; PMID 19430464
- HOXA13 (homeobox A13): ExTRI2; PMID 34140506
- PTTG1 (PTTG1 regulator of sister chromatid separation, securin): ExTRI2; PMID 16479161
- ICAM1 (intercellular adhesion molecule 1): ExTRI2; PMID 16546098
- LMO2 (LIM domain only 2): ExTRI2; PMID 30700838
- FLT3 (fms related receptor tyrosine kinase 3): ExTRI2; PMID 26418229, 18388181
- HOXA5 (homeobox A5): ExTRI2; PMID 18388181, 26418229, 24951466

Repressed targets (10):
- APC (APC regulator of Wnt signaling pathway): ExTRI2; PMID 16355229, 26731471
- BMAL1 (basic helix-loop-helix ARNT like 1): ExTRI2; PMID 30683868
- CEBPA (CCAAT enhancer binding protein alpha): ExTRI2 (0 up, 2 down); PMID 17442773, 31120998
- CLOCK (clock circadian regulator): ExTRI2; PMID 30683868
- CYBB (cytochrome b-245 beta chain): ExTRI2; PMID 15681849
- FOS (Fos proto-oncogene, AP-1 transcription factor subunit): ExTRI2 (0 up, 2 down); PMID 16651408
- NPM1 (nucleophosmin 1): ExTRI2; PMID 20233715
- NUMB (NUMB endocytic adaptor protein): ExTRI2; PMID 20639863
- RAE1 (ribonucleic acid export 1): ExTRI2 (1 up, 1 down); PMID 21467841
- SEC13 (SEC13 homolog, nuclear pore and COPII component): ExTRI2; PMID 14517296

Targets with no sign in the literature, given a positive sign by the database's default rules (18):
- ANGPT1 (angiopoietin 1): ExTRI2; PMID 20339440
- CDH1 (cadherin 1): ExTRI2; PMID 16355229
- CDK6 (cyclin dependent kinase 6): ExTRI2; PMID 37520776, 32344427
- DHX9 (DExH-box helicase 9): ExTRI2; PMID 28221134, 28934014
- FOXO1 (forkhead box O1): ExTRI2; PMID 25736587
- HEY1 (hes related family bHLH transcription factor with YRPW motif 1): ExTRI2; PMID 20339440
- HOXB4 (homeobox B4): ExTRI2; PMID 31443434
- IRF8 (interferon regulatory factor 8): ExTRI2; PMID 16939812
- MYCN (MYCN proto-oncogene, bHLH transcription factor): ExTRI2; PMID 20339440
- NSD1 (nuclear receptor binding SET domain protein 1): ExTRI2; PMID 15382262, 11493482
- PRDM16 (PR/SET domain 16): ExTRI2; PMID 31443434, 26684393
- PRRX2 (paired related homeobox 2): ExTRI2; PMID 15496970
- PSIP1 (PC4 and SRSF1 interacting protein 1): ExTRI2; PMID 11103774
- PTGS2 (prostaglandin-endoperoxide synthase 2): ExTRI2; PMID 20339440
- SFN (stratifin): ExTRI2; PMID 23102701
- SMARCC1 (SWI/SNF related BAF chromatin remodeling complex subunit C1): ExTRI2; PMID 31443434
- SOX4 (SRY-box transcription factor 4): ExTRI2; PMID 20339440
- TRIM27 (tripartite motif containing 27): ExTRI2; PMID 31443434

Regulator: NUP98 (nucleoporin 98 and 96 precursor)
